myrcene
Homo sapiens, Comparative Toxicogenomics Database, MeSH C509595

Interactions in context:
- [beta-thujone co-treated with linalyl acetate co-treated with sabinene co-treated with linalool co-treated with Camphor co-treated with myrcene co-treated with Eucalyptol co-treated with caryophyllene co-treated with spathulenol] results in decreased expression of ACACA mRNA (PMID 38000518)
- [beta-thujone co-treated with linalyl acetate co-treated with sabinene co-treated with linalool co-treated with Camphor co-treated with myrcene co-treated with Eucalyptol co-treated with caryophyllene co-treated with spathulenol] results in increased expression of ACACB mRNA (PMID 38000518)
- [beta-thujone co-treated with linalyl acetate co-treated with sabinene co-treated with linalool co-treated with Camphor co-treated with myrcene co-treated with Eucalyptol co-treated with caryophyllene co-treated with spathulenol] results in decreased expression of ACLY mRNA (PMID 38000518)
- [beta-thujone co-treated with linalyl acetate co-treated with sabinene co-treated with linalool co-treated with Camphor co-treated with myrcene co-treated with Eucalyptol co-treated with caryophyllene co-treated with spathulenol] results in decreased expression of ACTA2 mRNA (PMID 38000518)
- [beta-thujone co-treated with linalyl acetate co-treated with sabinene co-treated with linalool co-treated with Camphor co-treated with myrcene co-treated with Eucalyptol co-treated with caryophyllene co-treated with spathulenol] results in increased expression of AHR mRNA (PMID 38000518)
- [beta-thujone co-treated with linalyl acetate co-treated with sabinene co-treated with linalool co-treated with Camphor co-treated with myrcene co-treated with Eucalyptol co-treated with caryophyllene co-treated with spathulenol] results in increased expression of AKT1 mRNA (PMID 38000518)
- [beta-thujone co-treated with linalyl acetate co-treated with sabinene co-treated with linalool co-treated with Camphor co-treated with myrcene co-treated with Eucalyptol co-treated with caryophyllene co-treated with spathulenol] results in decreased expression of CAT mRNA (PMID 38000518)
- [beta-thujone co-treated with linalyl acetate co-treated with sabinene co-treated with linalool co-treated with Camphor co-treated with myrcene co-treated with Eucalyptol co-treated with caryophyllene co-treated with spathulenol] results in decreased expression of COL1A1 mRNA (PMID 38000518)
- [beta-thujone co-treated with linalyl acetate co-treated with sabinene co-treated with linalool co-treated with Camphor co-treated with myrcene co-treated with Eucalyptol co-treated with caryophyllene co-treated with spathulenol] results in increased expression of CPT1A mRNA (PMID 38000518)
- [beta-thujone co-treated with linalyl acetate co-treated with sabinene co-treated with linalool co-treated with Camphor co-treated with myrcene co-treated with Eucalyptol co-treated with caryophyllene co-treated with spathulenol] results in increased expression of CPT2 mRNA (PMID 38000518)
- [beta-thujone co-treated with linalyl acetate co-treated with sabinene co-treated with linalool co-treated with Camphor co-treated with myrcene co-treated with Eucalyptol co-treated with caryophyllene co-treated with spathulenol] results in increased expression of CTGF mRNA (PMID 38000518)
- [beta-thujone co-treated with linalyl acetate co-treated with sabinene co-treated with linalool co-treated with Camphor co-treated with myrcene co-treated with Eucalyptol co-treated with caryophyllene co-treated with spathulenol] results in increased expression of CYP1A1 mRNA (PMID 38000518)
- [beta-thujone co-treated with linalyl acetate co-treated with sabinene co-treated with linalool co-treated with Camphor co-treated with myrcene co-treated with Eucalyptol co-treated with caryophyllene co-treated with spathulenol] results in increased expression of DGAT1 mRNA (PMID 38000518)
- [beta-thujone co-treated with linalyl acetate co-treated with sabinene co-treated with linalool co-treated with Camphor co-treated with myrcene co-treated with Eucalyptol co-treated with caryophyllene co-treated with spathulenol] results in increased expression of FASN mRNA (PMID 38000518)
- [beta-thujone co-treated with linalyl acetate co-treated with sabinene co-treated with linalool co-treated with Camphor co-treated with myrcene co-treated with Eucalyptol co-treated with caryophyllene co-treated with spathulenol] results in increased expression of FOXO1 mRNA (PMID 38000518)
- [beta-thujone co-treated with linalyl acetate co-treated with sabinene co-treated with linalool co-treated with Camphor co-treated with myrcene co-treated with Eucalyptol co-treated with caryophyllene co-treated with spathulenol] results in increased expression of GPX1 mRNA (PMID 38000518)
- [beta-thujone co-treated with linalyl acetate co-treated with sabinene co-treated with linalool co-treated with Camphor co-treated with myrcene co-treated with Eucalyptol co-treated with caryophyllene co-treated with spathulenol] results in increased expression of GSR mRNA (PMID 38000518)
- [beta-thujone co-treated with linalyl acetate co-treated with sabinene co-treated with linalool co-treated with Camphor co-treated with myrcene co-treated with Eucalyptol co-treated with caryophyllene co-treated with spathulenol] results in increased expression of MLYCD mRNA (PMID 38000518)
- [beta-thujone co-treated with linalyl acetate co-treated with sabinene co-treated with linalool co-treated with Camphor co-treated with myrcene co-treated with Eucalyptol co-treated with caryophyllene co-treated with spathulenol] results in increased expression of NFE2L2 mRNA (PMID 38000518)
- [beta-thujone co-treated with linalyl acetate co-treated with sabinene co-treated with linalool co-treated with Camphor co-treated with myrcene co-treated with Eucalyptol co-treated with caryophyllene co-treated with spathulenol] results in increased expression of NFKB1 mRNA (PMID 38000518)
- [beta-thujone co-treated with linalyl acetate co-treated with sabinene co-treated with linalool co-treated with Camphor co-treated with myrcene co-treated with Eucalyptol co-treated with caryophyllene co-treated with spathulenol] results in increased expression of PPARA mRNA (PMID 38000518)
- [beta-thujone co-treated with linalyl acetate co-treated with sabinene co-treated with linalool co-treated with Camphor co-treated with myrcene co-treated with Eucalyptol co-treated with caryophyllene co-treated with spathulenol] results in increased expression of PTGS1 mRNA (PMID 38000518)
- [beta-thujone co-treated with linalyl acetate co-treated with sabinene co-treated with linalool co-treated with Camphor co-treated with myrcene co-treated with Eucalyptol co-treated with caryophyllene co-treated with spathulenol] results in increased expression of SNAI1 mRNA (PMID 38000518)
- [beta-thujone co-treated with linalyl acetate co-treated with sabinene co-treated with linalool co-treated with Camphor co-treated with myrcene co-treated with Eucalyptol co-treated with caryophyllene co-treated with spathulenol] results in increased expression of SOD1 mRNA (PMID 38000518)
- [beta-thujone co-treated with linalyl acetate co-treated with sabinene co-treated with linalool co-treated with Camphor co-treated with myrcene co-treated with Eucalyptol co-treated with caryophyllene co-treated with spathulenol] results in decreased expression of TGFB1 mRNA (PMID 38000518)
- [beta-thujone co-treated with linalyl acetate co-treated with sabinene co-treated with linalool co-treated with Camphor co-treated with myrcene co-treated with Eucalyptol co-treated with caryophyllene co-treated with spathulenol] results in increased expression of ZEB1 mRNA (PMID 38000518)
- [beta-thujone co-treated with linalyl acetate co-treated with sabinene co-treated with linalool co-treated with Camphor co-treated with myrcene co-treated with Eucalyptol co-treated with caryophyllene co-treated with spathulenol] results in increased expression of ZEB2 mRNA (PMID 38000518)

Effects on cell and tissue processes:
- [beta-thujone co-treated with linalyl acetate co-treated with sabinene co-treated with linalool co-treated with Camphor co-treated with myrcene co-treated with Eucalyptol co-treated with caryophyllene co-treated with spathulenol] results in increased positive regulation of actin filament depolymerization, in Liver, Hepatic Stellate Cells, Cell Line (PMID 38000518)
- [beta-thujone co-treated with linalyl acetate co-treated with sabinene co-treated with linalool co-treated with Camphor co-treated with myrcene co-treated with Eucalyptol co-treated with caryophyllene co-treated with spathulenol] results in increased positive regulation of reactive oxygen species biosynthetic process, in Liver, Hepatic Stellate Cells, Cell Line (PMID 38000518)
- [beta-thujone co-treated with linalyl acetate co-treated with sabinene co-treated with linalool co-treated with Camphor co-treated with myrcene co-treated with Eucalyptol co-treated with caryophyllene co-treated with spathulenol] results in increased positive regulation of triglyceride biosynthetic process, in Liver, Hepatic Stellate Cells, Cell Line (PMID 38000518)
